purine metabolism in Clostridium acetobutylicum ATCC 824
Subsystem of OptFlux repository model iCAC490, a genome-scale metabolic model of Clostridium acetobutylicum ATCC 824. It holds 13 reactions and 4 genes.

1. ATP phosphohydrolase (R00086), EC 3.6.1.3, 3.6.1.5, 3.6.1.8, 3.6.1.15
   H2O + ATP => ADP + Orthophosphate + 0.52 H+  (cytoplasm)
   Genes: Unassigned

2. ATP diphosphate-lyase (cyclizing 3',5'-cyclic-AMP-forming) (R00089), EC 4.6.1.1
   ATP => Diphosphate + 0.37 H+ + 3',5'-Cyclic AMP  (cytoplasm)
   Genes: Unassigned

3. ATP:GTP 3'-diphosphotransferase (R00429), EC 2.7.6.5
   ATP + GTP <=> AMP + 0.84 H+ + Guanosine 3'-diphosphate 5'-triphosphate  (cytoplasm)
   Genes: Unassigned

4. Guanosine 3'-diphosphate 5'-triphosphate 5'-phosphohydrolase (R03409), EC 3.6.1.11, 3.6.1.40
   H2O + Guanosine 3'-diphosphate 5'-triphosphate => Orthophosphate + 0.53 H+ + Guanosine 3',5'-bis(diphosphate)  (cytoplasm)
   Genes: Unassigned

5. GTP diphosphate-lyase (cyclizing 3',5'-cyclic-GMP-forming) (R00434), EC 4.6.1.1, 4.6.1.2
   Diphosphate + 0.37 H+ + 3,5-Cyclic GMP|3,5-Cyclic GMP|Guanosine 3,5-cyclic monophosphate|Guanosine 3,5-cyclic phosphate|Cyclic GMP|cGMP => GTP  (cytoplasm)
   Genes: Unassigned

6. ADP-ribose ribophosphohydrolase (R01054), EC 3.6.1.13, 3.6.1.21
   H2O + ADP-ribose <=> AMP + 1.69 H+ + D-Ribose 5-phosphate  (cytoplasm)
   Genes: Unassigned

7. Xanthosine-5'-phosphate:ammonia ligase (AMP-forming) (R01230), EC 6.3.4.1, 6.3.5.2
   ATP + NH3 + Xanthosine 5'-phosphate <=> Diphosphate + AMP + 2.19 H+ + GMP  (cytoplasm)
   Genes: Unassigned

8. guanosine:phosphate alpha-D-ribosyltransferase (R02147), EC 2.4.2.1, 2.4.2.15
   Orthophosphate + Guanosine <=> 0.33 H+ + Guanine + alpha-D-Ribose 1-phosphate  (cytoplasm)
   Genes: Unassigned

9. Xanthosine:orthophosphate ribosyltransferase (R02297), EC 2.4.2.1, 2.4.2.-
   Orthophosphate + Xanthosine <=> 0.42 H+ + Xanthine + alpha-D-Ribose 1-phosphate  (cytoplasm)
   Genes: Unassigned

10. 2',3'-Cyclic AMP 3'-nucleotidohydrolase (R03537), EC 3.1.4.16
   H2O + 2',3'-Cyclic AMP <=> 0.92 H+ + 3'-AMP  (cytoplasm)
   Genes: CAC0353

11. 1-(5'-Phosphoribosyl)-5-amino-4-imidazolecarboxamide:pyrophosphate (R04378), EC 2.4.2.7
   Diphosphate + 0.38 H+ + 1-(5'-Phosphoribosyl)-5-amino-4-imidazolecarboxamide <=> 5-Phospho-alpha-D-ribose 1-diphosphate + 5-Amino-4-imidazolecarboxyamide  (cytoplasm)
   Genes: CAC2275

12. 2',3'-Cyclic GMP 3'-nucleotidohydrolase (R05135), EC 3.1.4.16
   H2O + 2',3'-Cyclic GMP <=> 0.93 H+ + Guanosine 3'-phosphate  (cytoplasm)
   Genes: CAC0353

13. 5-carboxyamino-1-(5-phospho-D-ribosyl)imidazole carboxymutase (R07405), EC 5.4.99.18
   5-Carboxyamino-1-(5-phospho-D-ribosyl)imidazole <=> 0.09 H+ + 1-(5-Phospho-D-ribosyl)-5-amino-4-imidazolecarboxylate  (cytoplasm)
   Genes: CAC1390

Genes: Unassigned, CAC0353, CAC2275, CAC1390